UMP biosynthesis via salvage pathway in Lactiplantibacillus plantarum (strain ATCC BAA-793 / NCIMB 8826 / WCFS1) (Lactobacillus plantarum)

Class: Pyrimidine metabolism

Sub-pathway: UMP from uracil
Step 1 of 1: Uracil phosphoribosyltransferase, gene upp (lp_2374), UniProt Q9RE01, EC 2.4.2.9
  UMP + diphosphate = 5-phospho-alpha-D-ribose 1-diphosphate + uracil [RHEA:13017]
  Cofactors: Mg(2+)
  Regulation: Allosterically activated by GTP.
  Function: Catalyzes the conversion of uracil and 5-phospho-alpha-D-ribose 1-diphosphate (PRPP) to UMP and diphosphate.
  Evidence for the pathway: by sequence model

Sub-pathway: UMP from uridine
Step 1 of 1: Uridine kinase, gene udk (lp_1562), UniProt Q88WR0, EC 2.7.1.48
  uridine + ATP = UMP + ADP + H(+) [RHEA:16825]
  cytidine + ATP = CMP + ADP + H(+) [RHEA:24674]
  Location: Cytoplasm
  Evidence for the pathway: by sequence model
